Top-ranked gene network
Transcriptomic changes in the frontal cortex associated with paternal age. Rebecca G Smith, et al. Mol Autism. 2014;5:24-24. PMC3998024, Figure 2

Top-ranked gene network. The network was derived from Ingenuity Pathway Analysis of differentially expressed genes in the offspring of older fathers in a mouse model of advanced paternal age. This network is involved in immune cell trafficking and cell-to-cell signalling. Different shapes relate to different molecule types. The key from Ingenuity can be found at [].

Text mining of the figure suggests these Homo sapiens genes: WDFY3, ATG5, AKAP12, SERPINA1, RNASE3, TSLP, INPPL1, SPRED2, CCL4, VRK2, TRAFD1, BCR, TRAF3, LTA, IFNA13, FCAMR, CD27, ARF4
